Organism: Caulobacter crescentus CB15
Source: RegPrecise 3
Regulator type: Transcription factor
Regulation mode: repressor
Size: 3 genes in 3 operons
Method: comparative genomics reconstruction; positions are relative to the first gene's start codon

Regulated operons:
Operon nrdA
  Site: CCACAAGATATAGCGG at -88 (score 5.5)
  nrdA (CC3492): Ribonucleotide reductase of class Ia (aerobic), alpha subunit (EC 1.17.4.1)
Operon nrdJ
  Sites: CTTCAACATCTTGTGG at -76 (score 5.6); CCGCAACATCTATTGA at -44 (score 4.4)
  nrdJ (CC1889): Ribonucleotide reductase of class II (coenzyme B12-dependent) (EC 1.17.4.1)
Operon nrdB
  Sites: TCACAACATCTTGTGG at -108 (score 5.6); CCACTAGATGAACCGA at -76 (score 3.4)
  nrdB (CC0260): Ribonucleotide reductase of class Ia (aerobic), beta subunit (EC 1.17.4.1)

Regulon: NrdR regulon
Biological process: Deoxyribonucleotide biosynthesis
Effector: Deoxyribonucleotides
Regulator family: NrdR
Regulator locus tag: CC1358
Regulog: NrdR - Caulobacterales
